Protein complexes predicted from mass spectrometry experiments, hu.MAP 3.0, confidence level 1 of 6 (1 is the highest)
Organism: Homo sapiens
Each line gives the genes, then the name.

VCAN, IL17F -> Complex 02600.1
TMEM45B, ERP27 -> Complex 02601.1
MCM4, MCM6 -> Complex 02602.1
TGIF2LX, DKK2 -> Complex 02603.1
TNNC2, DTD1, CNPPD1, C9orf78 -> Complex 02604.1
NEDD4L, PRRG4 -> Complex 02605.1
TCAP, CBX5, SUV39H2 -> Complex 02606.1
LGALS8, ITGA2, PTPRG, ITGA3, FLT4, ITGA1, NECTIN1, SDK1, HEG1 -> Complex 02607.1
GMFG, FN3K -> Complex 02608.1
RBMXL3, PACSIN3 -> Complex 02609.1
TACR1, RDH14 -> Complex 02610.1
RBKS, GPR173 -> Complex 02611.1
TP53, ZNF616, CUL7, ZNF841, ZNF761, CUL9, UBE2F, MRI1 -> Complex 02612.1
ZP2, CACHD1, PLPPR2 -> Complex 02613.1
LYG1, KIF3A -> Complex 02614.1
AMH, AMHR2, SGK3 -> Complex 02615.1
CASTOR1, SPIN2A, PLAAT4 -> Complex 02616.1
AHSA1, IRF3 -> Complex 02617.1
USP2, NPSR1, CAPN12, OTUB2 -> Complex 02618.1
UGT3A2, MPPE1, PIGB, EDEM1 -> Complex 02619.1
SLC25A5, SSR4, SLC7A5, CHPT1, ATP5MK, ATAD3A -> Complex 02620.1
SIX3, SIX6 -> Complex 02621.1
CSH2, CSHL1 -> Complex 02622.1
LRBA, INSYN2A, PRUNE1 -> Complex 02623.1
CUL1, FBXO3, POLDIP2 -> Complex 02624.1
NFYA, NFYB -> Complex 02625.1
CYP26A1, KCNS3, DNAJC18, KCNQ5 -> Complex 02626.1
CYP4V2, FBXO22 -> Complex 02627.1
TAT, DBNL -> Complex 02628.1
RTL6, BATF3, ZNF451 -> Complex 02629.1
GADD45GIP1, MRPL27 -> Complex 02630.1
DDHD1, KANSL2 -> Complex 02631.1
TAFA3, LRP11, NHLRC2, FLAD1 -> Complex 02632.1
EIF4A3, NKAPD1, GPALPP1, CCDC9 -> Complex 02633.1
CBFA2T2, PRDM14, PRDM6 -> Complex 02634.1
SPSB3, KLK11 -> Complex 02635.1
CAPN13, ZC3H4 -> Complex 02636.1
TARS3, SDCBP, EEF1E1, EPRS1, DARS1, TARS1, IARS1, QARS1, RARS1, MARS1, AIMP1, AIMP2, KARS1, LARS1 -> Complex 02637.1
PLXDC2, UBR2, SMOC1 -> Complex 02638.1
MTAP, TYW3 -> Complex 02639.1
